Regulon: CelR regulon
Species: Beutenbergia cavernae DSM 12333
Database: RegPrecise 3
Biological process: Cellobiose utilization
Effector: Cellobiose
Regulator family: LacI
Regulator locus tag: Bcav_2841
Regulog: CelR - Micrococcineae
Regulator type: Transcription factor
Size: 5 genes in 1 operons
Method: comparative genomics reconstruction; positions are relative to the first gene's start codon

Regulated operons:
Operon cebE-cebF-cebG-bglC-celR
  Sites: CCGTGAGAGCGCTCCCATGG at -132 (score 6.1); CCTTGGGAGCGCTCTCACCA at -96 (score 6)
  cebE (Bcav_2837): Cellobiose specific ABC transporter, substrate-binding protein
  cebF (Bcav_2838): Cellobiose specific ABC transporter, permease protein 1
  cebG (Bcav_2839): Cellobiose specific ABC transporter, permease protein 2
  bglC (Bcav_2840): Beta-glucosidase (EC 3.2.1.21)
  celR (Bcav_2841): Cellobiose utilization transcriptional regulator CelR, LacI family
